Pathways mapping of fussed network proteins
Proteome mapping of epidermal growth factor induced hepatocellular carcinomas identifies novel cell metabolism targets and mitogen activated protein kinase signalling events. Jürgen Borlak, et al. BMC Genomics. 2015;16(1):124. PMC4357185, F9

Pathways mapping of fussed network proteins. Cytoscape 3.0.2 with plugins (see section) are used to generate functionally grouped network of pathways. Grouping of significant pathway terms (p ≤ 0.05) were based on kappa score threshold of 0.4, initial group size of 2 and sharing group percentage of 50. The pathway network consisted of 35 significantly and 7 non-significantly regulated proteins involved in distinct pathways which are colour-coded. Note, the two individual terms are grey-coloured. Up and down-regulated proteins are coded as orange and green small discs, respectively. Up- and down-regulated as well as non-significantly regulated proteins and connecting proteins of the network are given as orange, green, yellow and blue coloured discs, respectively. The network depicts protein-protein interactions in liver tumours of EGFR transgenic mice and their relation to various pathways under the influence of EGFR signalling. EGFR is highlighted as blue triangle in this network.
